homocysteine and cysteine interconversion

Organisms with evidence: Saccharomyces cerevisiae
Source: MetaCyc

Reaction steps:
1. L-cystathionine + H2O => L-cysteine + 2-oxobutanoate + ammonium (EC 4.4.1.1; RXN-15130)
   enzyme: cystathionine γ-lyase [Saccharomyces cerevisiae], encoded by CYS3 (YAL012W); cofactors: pyridoxal 5'-phosphate
   enzyme: cystathionine γ-lyase [Rattus norvegicus], encoded by Cth (P18757)
   enzyme: cystathionine γ-lyase [Homo sapiens], encoded by CTH (P32929); cofactors: pyridoxal 5'-phosphate
   follows step 4
2. O-succinyl-L-homoserine + L-cysteine <=> L-cystathionine + succinate + H+ (EC 2.5.1.48; O-SUCCHOMOSERLYASE-RXN)
   enzyme: cystathionine γ-synthase [Saccharomyces cerevisiae], encoded by STR2 (YJR130C)
   enzyme: O-succinylhomoserine(thiol)-lyase [Escherichia coli], encoded by metB (b3939); cofactors: pyridoxal 5'-phosphate; located in cytosol
   enzyme: cystathionine γ-lyase [Helicobacter pylori], encoded by metB (HP_0106)
   follows step 4
3. L-cystathionine + H2O => L-homocysteine + pyruvate + ammonium (EC 4.4.1.13; CYSTATHIONINE-BETA-LYASE-RXN)
   enzyme: cystathionine β-lyase [Escherichia coli], encoded by malY (b1622); cofactors: pyridoxal 5'-phosphate; located in cytosol
   enzyme: L-cystathionine β-lyase [Corynebacterium striatum], encoded by metC (Q64HC5); cofactors: pyridoxal 5'-phosphate
   enzyme: cystathionine β-lyase [Saccharomyces cerevisiae], encoded by STR3 (YGL184C); cofactors: pyridoxal 5'-phosphate; located in peroxisomal membrane
   enzyme: cystathionine β-lyase [Escherichia coli], encoded by metC (b3008); cofactors: pyridoxal 5'-phosphate; inhibited by trifluoroalanine (irreversible), L-cysteine (competitive), (2S,3E)-2-amino-4-(2-aminoethoxy)but-3-enoate (competitive); located in cytosol
   enzyme: cystathionine β-lyase [Arabidopsis thaliana], encoded by CBL1 (At3g57050); cofactors: pyridoxal 5'-phosphate; inhibited by (2S,3E)-2-amino-4-(2-aminoethoxy)but-3-enoate
   follows step 4
4. L-serine + L-homocysteine <=> L-cystathionine + H2O (EC 4.2.1.22; CYSTATHIONINE-BETA-SYNTHASE-RXN)
   enzyme: cystathionine β-synthase [Helicobacter pylori], encoded by cysK (HP_0107)
   enzyme: cystathionine β-synthase [Homo sapiens], encoded by CBS (P35520); cofactors: heme c, pyridoxal 5'-phosphate; activated by S-adenosyl-L-methionine
   enzyme: cystathionine β-synthase [Saccharomyces cerevisiae], encoded by CYS4 (YGR155W); cofactors: pyridoxal 5'-phosphate
   enzyme: cystathionine β-synthase [Rattus norvegicus], encoded by Cbs (P32232); cofactors: pyridoxal 5'-phosphate; activated by hydroxylamine

Genes (13): CYS3, Cth, CTH, STR2, metB, malY, metC, STR3, CBL1, cysK, CBS, CYS4, Cbs

Identifier: PWY-801
Synonyms: transsulfuration pathway
Pathway class: Metabolite Interconversion
Part of: superpathway of L-cysteine biosynthesis (fungi); superpathway of sulfur amino acid biosynthesis (Saccharomyces cerevisiae)
Linked pathways: L-homocysteine -> L-homocysteine biosynthesis
Expected taxonomic range: Viridiplantae; Fungi
References: PMID 9409150, 10482527

Summary:
Transsulfuration pathways allow the interconversion of L-homocysteine and L-cysteine via L-cystathionine. In contrast to enteric bacteria and mammals, Saccharomyces cerevisiae has two transsulfuration pathways employing two separate sets of enzymes [PMID 9409150].
